Organism: Homo sapiens
Source: OmniPath curated transcription factor targets

Targets, with the resources that list them (1):
- POU1F1 (POU class 1 homeobox 1): CollecTRI, DoRothEA, DoRothEA-A, GOA, SIGNOR, TFe, TRRUST; PMID 15998782

Transcription factor: LHX4 (LIM homeobox 4)
